Pathway figure: Proposed biosynthetic pathway for the formation of UDP-Beta-l-arabinofuranoside (7) from UDP-Alpha-d-glucose (3)
Paper: Biosynthesis
of UDP-β-l-Arabinofuranoside
for the Capsular Polysaccharides of Campylobacter jejuni. Max Errickson Simons, et al. Biochemistry. 2023 Oct 17;62(20):NA. PMC10615251, F3

Caption: Proposed biosynthetic pathway for the formation of UDP-β-l-arabinofuranoside (7) from UDP-α-d-glucose (3).
